Short-chain acyl-CoA (cpd31271) in ModelSEED biochemistry

formula C24H35N7O17P3RS, charge -4, mass 0.0; SMILES *CCC(=O)SCCNC(=O)CCNC(=O)[C@H](O)C(C)(C)COP(=O)([O-])OP(=O)([O-])OC[C@H]1O[C@@H](n2cnc3c(N)ncnc32)[C@H](O)[C@@H]1OP(=O)([O-])[O-]

Synonyms: Odd-Saturated-Fatty-Acyl-CoA; a long-chain 2,3-saturated fatty acyl-CoA; a medium-chain 2,3-saturated fatty acyl-CoA; a short-chain 2,3-saturated fatty acyl-CoA; a straight chain 2,3,4-saturated fatty acyl CoA; a very-long-chain 2,3-saturated fatty acyl-CoA; an even numbered straight chain 2,3,4-saturated fatty acyl CoA; an odd numbered straight chain 2,3,4-saturated fatty acyl CoA

KEGG C20675; MetaCyc Even-Saturated-Fatty-Acyl-CoA, Odd-Saturated-Fatty-Acyl-CoA, Straight-Chain-234-Sat-FA-CoA; ChEBI 83721, 83723, 83724

Formed in:
- ATP + CoA + Higher fatty acid <=> PPi + AMP + H+ + Short-chain acyl-CoA (rxn46261)
Consumed in:
- Electron-transferring flavoprotein + Short-chain acyl-CoA <=> Dehydroacyl-CoA + Reduced electron-transferring flavoprotein (rxn39284)
- NADP + Short-chain acyl-CoA <=> NADPH + H+ + Dehydroacyl-CoA (rxn48911)
- H+ + Short-chain acyl-CoA + oxidized [electron-transfer flavoprotein] <=> Dehydroacyl-CoA + Reduced electron-transferring flavoprotein (rxn48912)